FANCG (Homo sapiens): relations recorded in Comparative Toxicogenomics Database
Pathway Commons computed the links between genes from records about chemicals. Many just mean that two genes share a chemical or a treatment in the cited papers.

FANCG has its expression controlled by CYP3A4 [PMID 33884520]; MIR23A [PMID 21750350]; TP53 [PMID 36634904].
FANCG is affected by (-)-demecolcine [PMID 23649840]; 4,4'-sulfonyldiphenol [PMID 31601247]; 5-fluorouracil [PMID 15109396]; CGP 52608 [PMID 28238834]; Copper [PMID 20971185]; Enterolactone [PMID 19167446]; Lasiocarpine [PMID 32234424]; N(alpha)-methyl-L-tryptophan [PMID 31054353]; Resveratrol [PMID 19167446]; Vincristine [PMID 23649840]; aflatoxin B1 [PMID 20106945]; arecoline [PMID 17682004]; atrazine [PMID 22378314]; benzo[a]pyrene [PMID 32234424]; benzo[a]pyrene diol epoxide I [PMID 20382639]; biphenyl-4-amine [PMID 24857880]; bisphenol A [PMID 29275510, 33670352]; calcitriol [PMID 21592394]; cannabidiol [PMID 36519830]; carbamazepine [PMID 24752500]; cisplatin [PMID 16061661, 27594783]; copper(II) sulfate [PMID 19549813]; coumestrol [PMID 19167446]; cyclosporin A [PMID 20106945, 25562108, 27989131]; diclofenac [PMID 24752500].
FANCG is affected by doxorubicin [PMID 36634904]; geraniol [PMID 27683099]; irinotecan [PMID 15956246]; methyl methanesulfonate [PMID 23649840]; methylmercury chloride [PMID 28001369]; paracetamol [PMID 17562736, 25704631]; quercetin [PMID 21632981]; rotenone [PMID 18191903]; sunitinib [PMID 31533062]; testosterone [PMID 21592394]; troglitazone [PMID 19140230]; valproic acid [PMID 29154799].
FANCG is in a complex with MIR23A; RORA.